Condensed Scheme for Lipid Biosynthesis in the Chloroplasts of Arabidopsis Leaves.De novo FA biosynthesis from acetyl-CoA occurs exclusively in the plastids of all cells (represented by the oval)
Plastidial Fatty Acid Signaling Modulates Salicylic Acid– and Jasmonic Acid–Mediated Defense Pathways in the Arabidopsis ssi2 Mutant. Aardra Kachroo, et al. Plant Cell. 2003 Dec;15(12):2952-2965. PMC282837, F5

Condensed Scheme for Lipid Biosynthesis in the Chloroplasts of Arabidopsis Leaves.De novo FA biosynthesis from acetyl-CoA occurs exclusively in the plastids of all cells (represented by the oval). Acetyl-CoA carboxylase (ACCase) and fatty acid synthase (FAS) complex are key enzymes involved in the biosynthesis of C16:0 FA. Upon elongation to C18:0, this FA undergoes desaturation to C18:1. This step is catalyzed by the SSI2-encoded S-ACP-DES. The product of this reaction (C18:1-ACP) either enters the prokaryotic pathway of lipid biosynthesis through the acylation of glycerol-3-phosphate (G3P) or is exported out of the plastids as a CoA thioester to enter the eukaryotic pathway. The acylation of G3P is catalyzed by an ACT1-encoded G3P acyltransferase. Desaturation of the C18:1 present on membrane glycerolipids (GL) is catalyzed by FAD2- or FAD6-encoded ω6 desaturases that are present on the endoplasmic reticulum (ER) or the plastid envelop, respectively. Esterification of the CoA group is mediated by acyl-CoA synthetase (ACS). Symbols for various components are as follows: ACP, acyl carrier protein; C, carbon; DAG, diacylglycerol; DGDG, digalactosyldiacylglycerol; Lyso-PA, 1-acyl-G3P; MGDG, monogalactosyldiacylglycerol; PA, phosphatidic acid; PG, phosphatidylglycerol; SL, sulfolipid.
